Indole-3-acetyl-beta-1-D-glucose (cpd02548) in ModelSEED biochemistry

formula C16H19NO7, charge 0, mass 337.0; SMILES O=C(Cc1c[nH]c2ccccc12)O[C@@H]1O[C@H](CO)[C@@H](O)[C@H](O)[C@H]1O; InChIKey HHDMMUWDSFASNB-JZYAIQKZSA-N

Synonyms: 1-O-(1H-indol-3-ylacetyl)-beta-D-glucopyranose; 1-O-(Indol-3-yl)acetyl-beta-D-glucose; 1-O-(indol-3-ylacetyl)-beta-D-glucose; 1-O-(indole-3-acetyl)-beta-1-D-glucose; 1-O-Indol-3-ylacetyl-beta-D-glucose; 1-O-Indol-3-ylacetylglucose; 1-O-indol-3-ylacetyl-beta-D-glucose; IAA-Glc

KEGG C04197; MetaCyc CPD-1102; ChEBI 17990

Formed in:
- UDP-glucose + Indoleacetate <=> UDP + Indole-3-acetyl-beta-1-D-glucose (rxn02220, EC 2.4.1.121)
- Indoleacetate + UDP-GLUCOSE <=> UDP + Indole-3-acetyl-beta-1-D-glucose (rxn17505, EC 2.4.1.121)
Consumed in:
- L-Inositol + Indole-3-acetyl-beta-1-D-glucose <=> beta-D-Glucose + Indole-3-acetyl-myo-inositol (rxn15456, EC 2.3.1.72)
- L-Inositol + Indole-3-acetyl-beta-1-D-glucose <=> Indole-3-acetyl-myo-inositol + alpha-D-Glucose (rxn15457, EC 2.3.1.72)
- Indole-3-acetyl-beta-1-D-glucose <=> 4-O-indol-3-ylacetyl-beta-D-glucose (rxn23833)
- Indole-3-acetyl-beta-1-D-glucose <=> 6-O-indol-3-ylacetyl-beta-D-glucose (rxn23834)
- H2O + Indole-3-acetyl-beta-1-D-glucose => H+ + beta-D-Glucose + Indoleacetate (rxn23837, EC 3.1.-.-)
- L-Inositol + Indole-3-acetyl-beta-1-D-glucose <=> D-Glucose + Indole-3-acetyl-myo-inositol (rxn39456, EC 2.3.1.72)
- H2O + Indole-3-acetyl-beta-1-D-glucose => D-Glucose + H+ + Indoleacetate (rxn42700)